TyrR regulon
Vibrio parahaemolyticus RIMD 2210633, RegPrecise 3

Biological process: Aromatic amino acid metabolism
Effector: Tyrosine; Phenylalanine
Regulator family: TyrR
Regulator locus tag: VP1869
Regulog: TyrR - Vibrionales
Regulator type: Transcription factor
Regulation mode: activator (repressor)
Size: 12 genes in 7 operons
Method: comparative genomics reconstruction; positions are relative to the first gene's start codon

Regulated operons:
Operon aroF-tyrA
  Sites: GTGTAAATTAATATTTACAG at -139 (score 6.5); GTGTAAAAATAAATATACAG at -29 (score 6)
  aroF (VP0546): 2-keto-3-deoxy-D-arabino-heptulosonate-7-phosphate synthase (EC 2.5.1.54)
  tyrA (VP0547): Chorismate mutase I (EC 5.4.99.5) / Cyclohexadienyl dehydrogenase (EC 1.3.1.12)(EC 1.3.1.43)
Operon acsA
  Site: ATGTAACATATTGTTTACAT at -130 (score 5.1)
  acsA (VPA0575): Acetoacetyl-CoA synthetase (EC 6.2.1.16)
Operon hpd-hmgA-hmgC-hmgB
  Site: GTGTAACATTAATTTTACAT at -154 (score 5.6)
  hpd (VP1349): 4-hydroxyphenylpyruvate dioxygenase (EC 1.13.11.27)
  hmgA (VP1350): Homogentisate 1,2-dioxygenase (EC 1.13.11.5)
  hmgC (VP1351): Fumarylacetoacetase (EC 3.7.1.2)
  hmgB (VP1352): Maleylacetoacetate isomerase (EC 5.2.1.2)
Operon tyrP
  Sites: GTGTAAATATAATTTTACGG at -167 (score 6.1); ATGTAAAGATAAATATACAA at -19 (score 5.4)
  tyrP (VP1426): tyrosine-specific transport protein
Operon COG0733
  Site: GTGTATATAAATATTTACAC at -80 (score 6)
  COG0733 (VP1184): Predicted 4-Hydroxyphenylpyruvate transporter, SNF family
Operon phhA-phhB
  Site: ATGTAAACAATATGTTACAT at -111 (score 5.6)
  phhA (VPA0576): Phenylalanine-4-hydroxylase (EC 1.14.16.1)
  phhB (VPA0577): Pterin-4-alpha-carbinolamine dehydratase (EC 4.2.1.96)
Operon aroG
  Site: GTGTAAATATTATTTTACGA at -222 (score 5.4)
  aroG (VPA1185): 2-keto-3-deoxy-D-arabino-heptulosonate-7-phosphate synthase I alpha (EC 2.5.1.54)
